TNFA Mediates PKCD/JNK1/2/c-Jun-Dependent Monocyte Adhesion via ICAM-1 Induction in Human Retinal Pigment Epithelial Cells
TNF-α Mediates PKCδ/JNK1/2/c-Jun-Dependent Monocyte Adhesion via ICAM-1 Induction in Human Retinal Pigment Epithelial Cells. I-Ta Lee, et al. PLoS One. 2015;10(2):e0117911. PMC4326428, F6

TNF-α-induced ICAM-1 expression and monocyte adhesion are mediated through a TNFR1/TRAF2/PKCδ/JNK1/2/c-Jun signaling pathway in human RPECs.

Automatic matches of the figure's words to Homo sapiens gene names (unchecked): ICAM1, TRAF2, TNFRSF1A, JUN, MAPK8, TNF, MAPK9
